Relations between molecules in a Homo sapiens pathway from PathBank.
The pairs below are inferred automatically from reactions and complexes. Any citations are for those, not for the pair itself.

- biotin is consumed under control of HLCS [PMID 7732023, 7842009, 8817339, 9630604, 10190325, 10677481 and 9 more].
- biocytin is consumed under control of BTD [PMID 5867120, 6883721, 7509806, 7550325, 7758201, 8001986 and 8 more].
- biotinyl-5'-AMP is consumed under control of HLCS.
- biotin is used to produce biotinyl-5'-AMP [PMID 7842009, 12459313].
- biocytin is used to produce biotin [PMID 5867120, 6883721, 7509806, 7758201, 8001986, 8593541 and 4 more]; L-lysine.
- BTD controls production of biotin [PMID 5867120, 6883721, 7509806, 7758201, 8001986, 8593541 and 4 more]; L-lysine.
- HLCS controls production of biotinyl-5'-AMP [PMID 7842009, 12459313].
- SPCS1 controls production of biocytin.

Genes (3): BTD, HLCS, SPCS1
Small molecules (4): L-lysine; biocytin; biotin; biotinyl-5'-AMP

Pathway: Biotin Metabolism